Expression Profile of New Gene Markers and Signaling Pathways Involved in Immunological Processes in Human Cumulus-Oophorus Cells
Expression Profile of New Gene Markers and Signaling Pathways Involved in Immunological Processes in Human Cumulus-Oophorus Cells. Błażej Chermuła, et al. Genes (Basel). 2021 Sep;12(9):1369. PMC8472231, F9

Pathway graph of the TNF signaling pathway, based on the KEGG database. The green color indicates parts of the pathway that are upregulated after 7 days of human cumulus-oophorus cell culture in vitro.

Automatic matches of the figure's words to Homo sapiens gene names (unchecked): TNF, TRADD, TRAF2, TRAF3, NEB, FADD, ITCH, CASP3, C2, MME, MPI, MMP3, NOD2
